Possible Mus musculus genes, matched automatically to the figure's text: Ad, Keap1, Fyn, 106821731

Caption: Induction of the Nrf2-ARE pathway under normal and pathological conditions: potential role of GSK-3β as a negative regulator of Nrf2. (a) In normal conditions, actin-associated Keap1 sequesters Nrf2 in the cytosol and targets it for degradation. (b) Endogenously and exogenously generated ROS alter the interaction between Nrf2 and its repressor, resulting in the accumulation of Nrf2 in the cytoplasm. Nrf2 translocates into the nucleus. (c) An abundance of Nrf2 in the nucleus results in the binding of Nrf2 to the ARE and the increased expression of protective, Nrf2-controlled genes. (d) In conditions of prolonged oxidative stress, GSK-3β is activated. (e) Activated GSK-3β phosphorylates Fyn, causing nuclear translocation. (f) Nuclear Fyn phosphorylates Nrf2, leading to nuclear export of Nrf2 and degradation in the cytosol.
Paper: Targeting Glycogen Synthase Kinase-3β for Therapeutic Benefit against Oxidative Stress in Alzheimer's Disease: Involvement of the Nrf2-ARE Pathway. Katja Kanninen, et al. Int J Alzheimers Dis. 2011;2011:985085. PMC3100734, F1
Pathway figure: Induction of the Nrf2-ARE pathway under normal and pathological conditions: potential role of GSK-3B as a negative regulator of Nrf2
